iCHOv1_DG44: N-Glycan biosynthesis
Organism: Cricetulus griseus
117 reactions and 52 genes.
The model file names no subsystems; reactions are grouped by the subsystem or pathway that their identifiers have in BiGG, VMH, KEGG or MetaCyc, so a group may be only a fragment of its pathway.

reaction | equation | compartment | EC | gene rule | PMID
M1316M2g | Fnm4masn + H2O -> Fnm2masn + 2 D-Mannose | golgi apparatus | - | Man2a1 | -
M16NT1g | Fnm2masn + UDP-N-acetyl-D-glucosamine -> N4-{N-Acetyl-beta-D-glucosaminyl-(1,2)-alpha-D-mannosyl-(1,3)-[N-acetyl-beta-D-glucosaminyl-(1,2)-alpha-D-mannosyl-(1,6)]-beta-D-mannosyl-(1,4)-N-acetyl-beta-D-glucosaminyl-(1,4)-[alpha-L-fucosyl-(1,6)]-N-acetyl-beta-D-glucosaminyl}asparagine + H+ + UDP | golgi apparatus | - | Mgat2 | -
M13N4T1g | N4-{N-Acetyl-beta-D-glucosaminyl-(1,2)-alpha-D-mannosyl-(1,3)-[N-acetyl-beta-D-glucosaminyl-(1,2)-alpha-D-mannosyl-(1,6)]-beta-D-mannosyl-(1,4)-N-acetyl-beta-D-glucosaminyl-(1,4)-[alpha-L-fucosyl-(1,6)]-N-acetyl-beta-D-glucosaminyl}asparagine + UDP-N-acetyl-D-glucosamine -> Fn3m2masn + H+ + UDP | golgi apparatus | - | Mgat4b or Mgat4a | -
M16N6T1g | Fn3m2masn + UDP-N-acetyl-D-glucosamine -> Fn4m2masn + H+ + UDP | golgi apparatus | - | Mgat5 | -
G14N6g | Fn4m2masn + 4 UDPgalactose -> 4 H+ + L4fn4m2masn + 4 UDP | golgi apparatus | - | B4galt5 or B4galt1 or B4galt2 or B4galt3 or B4galt4 or B4galt6 | -
M13N14N3T4g | L4fn4m2masn + UDP-N-acetyl-D-glucosamine -> H+ + Nbl4fn4m2masn + UDP | golgi apparatus | - | B3gnt3 or B3gnt4 or B3gnt6 or B3gnt7 or B3gnt2 | -
G14N14g | Nbl4fn4m2masn + UDPgalactose -> H+ + Lnbl4fn4m2masn + UDP | golgi apparatus | - | B4galt5 or B4galt1 or B4galt2 or B4galt3 or B4galt4 or B4galt6 | -
S23TN15g | 4 CMP-N-acetylneuraminate + Lnbl4fn4m2masn -> 4 CMP + 4 H+ + S4lnbl4fn4m2masn | golgi apparatus | - | LOC100754088 or St3gal2 or St3gal3 or St3gal4 | -
M1613N1614N3T2g | L4fn4m2masn + 2 UDP-N-acetyl-D-glucosamine -> 2 H+ + N2bdl4fn4m2masn + 2 UDP | golgi apparatus | - | B3gnt3 or B3gnt4 or B3gnt6 or B3gnt7 or B3gnt2 | -
G14N18g | N2bdl4fn4m2masn + 2 UDPgalactose -> 2 H+ + L2n2bdl4fn4m2masn + 2 UDP | golgi apparatus | - | B4galt5 or B4galt1 or B4galt2 or B4galt3 or B4galt4 or B4galt6 | -
S23TN19g | 4 CMP-N-acetylneuraminate + L2n2bdl4fn4m2masn -> 4 CMP + 4 H+ + S4l2n2bdl4fn4m2masn | golgi apparatus | - | LOC100754088 or St3gal2 or St3gal3 or St3gal4 | -
M1613N3xN3T2g | L4fn4m2masn + 3 UDP-N-acetyl-D-glucosamine -> 3 H+ + N3l4fn4m2masn + 3 UDP | golgi apparatus | - | B3gnt3 or B3gnt4 or B3gnt6 or B3gnt7 or B3gnt2 | -
G14N20g | N3l4fn4m2masn + 3 UDPgalactose -> 3 H+ + L3n3l4fn4m2masn + 3 UDP | golgi apparatus | - | B4galt5 or B4galt1 or B4galt2 or B4galt3 or B4galt4 or B4galt6 | -
S23TN21g | 4 CMP-N-acetylneuraminate + L3n3l4fn4m2masn -> 4 CMP + 4 H+ + S4l3n3l4fn4m2masn | golgi apparatus | - | LOC100754088 or St3gal2 or St3gal3 or St3gal4 | -
M16N1216N3T2g | L4fn4m2masn + 2 UDP-N-acetyl-D-glucosamine -> 2 H+ + N2cdl4fn4m2masn + 2 UDP | golgi apparatus | - | B3gnt3 or B3gnt4 or B3gnt6 or B3gnt7 or B3gnt2 | -
G14N16g | N2cdl4fn4m2masn + 2 UDPgalactose -> 2 H+ + L2n2cdl4fn4m2masn + 2 UDP | golgi apparatus | - | B4galt5 or B4galt1 or B4galt2 or B4galt3 or B4galt4 or B4galt6 | -
S23TN17g | 4 CMP-N-acetylneuraminate + L2n2cdl4fn4m2masn -> 4 CMP + 4 H+ + S4l2n2cdl4fn4m2masn | golgi apparatus | - | LOC100754088 or St3gal2 or St3gal3 or St3gal4 | -
M16N12N3T2g | L4fn4m2masn + UDP-N-acetyl-D-glucosamine -> H+ + Ncl4fn4m2masn + UDP | golgi apparatus | - | B3gnt3 or B3gnt4 or B3gnt6 or B3gnt7 or B3gnt2 | -
G14N12g | Ncl4fn4m2masn + UDPgalactose -> H+ + Lncl4fn4m2masn + UDP | golgi apparatus | - | B4galt5 or B4galt1 or B4galt2 or B4galt3 or B4galt4 or B4galt6 | -
S23TN13g | 4 CMP-N-acetylneuraminate + Lncl4fn4m2masn -> 4 CMP + 4 H+ + S4lncl4fn4m2masn | golgi apparatus | - | LOC100754088 or St3gal2 or St3gal3 or St3gal4 | -
M16N16N3T2g | L4fn4m2masn + UDP-N-acetyl-D-glucosamine -> H+ + Ndl4fn4m2masn + UDP | golgi apparatus | - | B3gnt3 or B3gnt4 or B3gnt6 or B3gnt7 or B3gnt2 | -
G14N10g | Ndl4fn4m2masn + UDPgalactose -> H+ + Lndl4fn4m2masn + UDP | golgi apparatus | - | B4galt5 or B4galt1 or B4galt2 or B4galt3 or B4galt4 or B4galt6 | -
S23TN11g | 4 CMP-N-acetylneuraminate + Lndl4fn4m2masn -> 4 CMP + 4 H+ + S4lndl4fn4m2masn | golgi apparatus | - | LOC100754088 or St3gal2 or St3gal3 or St3gal4 | -
S23TN7g | 4 CMP-N-acetylneuraminate + L4fn4m2masn -> 4 CMP + 4 H+ + S4l4fn4m2masn | golgi apparatus | - | LOC100754088 or St3gal2 or St3gal3 or St3gal4 | -
G14N4g | Fn3m2masn + 3 UDPgalactose -> 3 H+ + L3fn3m2masn + 3 UDP | golgi apparatus | - | B4galt5 or B4galt1 or B4galt2 or B4galt3 or B4galt4 or B4galt6 | -
M13N14N3T2g | L3fn3m2masn + UDP-N-acetyl-D-glucosamine -> H+ + Nl3fn3m2masn + UDP | golgi apparatus | - | B3gnt3 or B3gnt4 or B3gnt6 or B3gnt7 or B3gnt2 | -
G14N9g | Nl3fn3m2masn + UDPgalactose -> H+ + Lnl3fn3m2masn + UDP | golgi apparatus | - | B4galt5 or B4galt1 or B4galt2 or B4galt3 or B4galt4 or B4galt6 | -
S23TN10g | 3 CMP-N-acetylneuraminate + Lnl3fn3m2masn -> 3 CMP + 3 H+ + S3lnl3fn3m2masn | golgi apparatus | - | LOC100754088 or St3gal2 or St3gal3 or St3gal4 | -
S23TN5g | 3 CMP-N-acetylneuraminate + L3fn3m2masn -> 3 CMP + 3 H+ + S3l3fn3m2masn | golgi apparatus | - | LOC100754088 or St3gal2 or St3gal3 or St3gal4 | -
M16N6T3g | N4-{N-Acetyl-beta-D-glucosaminyl-(1,2)-alpha-D-mannosyl-(1,3)-[N-acetyl-beta-D-glucosaminyl-(1,2)-alpha-D-mannosyl-(1,6)]-beta-D-mannosyl-(1,4)-N-acetyl-beta-D-glucosaminyl-(1,4)-[alpha-L-fucosyl-(1,6)]-N-acetyl-beta-D-glucosaminyl}asparagine + UDP-N-acetyl-D-glucosamine -> Fn3rm2masn + H+ + UDP | golgi apparatus | - | Mgat5 | -
M13N4T3g | Fn3rm2masn + UDP-N-acetyl-D-glucosamine -> Fn4m2masn + H+ + UDP | golgi apparatus | - | Mgat4b or Mgat4a | -
G14N5g | Fn3rm2masn + 3 UDPgalactose -> 3 H+ + L3fn3rm2masn + 3 UDP | golgi apparatus | - | B4galt5 or B4galt1 or B4galt2 or B4galt3 or B4galt4 or B4galt6 | -
S23TN6g | 3 CMP-N-acetylneuraminate + L3fn3rm2masn -> 3 CMP + 3 H+ + S3l3fn3rm2masn | golgi apparatus | - | LOC100754088 or St3gal2 or St3gal3 or St3gal4 | -
Beta-N-acetylglucosaminylglycopeptide beta-1,4-galactosyltransferase | N4-{N-Acetyl-beta-D-glucosaminyl-(1,2)-alpha-D-mannosyl-(1,3)-[N-acetyl-beta-D-glucosaminyl-(1,2)-alpha-D-mannosyl-(1,6)]-beta-D-mannosyl-(1,4)-N-acetyl-beta-D-glucosaminyl-(1,4)-[alpha-L-fucosyl-(1,6)]-N-acetyl-beta-D-glucosaminyl}asparagine + 2 UDPgalactose -> 2 H+ + {[galactosyl-(1,4)-N-Acetyl-glucosaminyl-(1,2)-mannosyl-(1,3)-],[N-acetyl-glucosaminyl-(1,2)-mannosyl-(1,6)-]mannosyl-(1,4)-N-acetyl-glucosaminyl-(1,4)-[fucosyl-(1,6)]-N-acetyl-glucosaminyl}asparagine + 2 UDP | golgi apparatus | - | B4galt1 or B4galt3 or B4galt2 or B4galt5 | -
Beta-galactoside alpha-2,6-sialyltransferase | 2 CMP-N-acetylneuraminate + {[galactosyl-(1,4)-N-Acetyl-glucosaminyl-(1,2)-mannosyl-(1,3)-],[N-acetyl-glucosaminyl-(1,2)-mannosyl-(1,6)-]mannosyl-(1,4)-N-acetyl-glucosaminyl-(1,4)-[fucosyl-(1,6)]-N-acetyl-glucosaminyl}asparagine -> 2 CMP + 2 H+ + PA6 | golgi apparatus | - | St6gal1 or St6gal2 | -
GDPmannose:chitobiosyldiphosphodolichol beta-D-mannosyltransferase (CHO) | N,N'-Diacetylchitobiosyldiphosphodolichol + GDP-D-mannose -> GDP + H+ + Beta-D-Mannosyldiacetylchitobiosyldiphosphodolichol | cytosol | - | Alg1 | -
Glycolipid 1,3-alpha-D-mannosyltransferase (CHO) | GDP-D-mannose + Beta-D-Mannosyldiacetylchitobiosyldiphosphodolichol -> GDP + H+ + Alpha-D-mannosyl-beta-D-mannosyl-diacylchitobiosyldiphosphodolichol | cytosol | 2.4.1.132 | Alg2 | -
Glycolipid 1,6-alpha-D-mannosyltransferase (CHO) | GDP-D-mannose + Alpha-D-mannosyl-beta-D-mannosyl-diacylchitobiosyldiphosphodolichol -> GDP + H+ + (alpha-D-mannosyl)2-beta-D-mannosyl-diacetylchitobiosyldiphosphodolichol | cytosol | - | - | -
Glycolipid 1,2-alpha-D-mannosyltransferase | GDP-D-mannose + (alpha-D-mannosyl)2-beta-D-mannosyl-diacetylchitobiosyldiphosphodolichol -> GDP + H+ + (alpha-D-mannosyl)3-beta-D-mannosyl-diacetylchitodiphosphodolichol | cytosol | 2.4.1.131 | Alg11 | -
Glycolipid 1,2-alpha-D-mannosyltransferase | GDP-D-mannose + (alpha-D-mannosyl)3-beta-D-mannosyl-diacetylchitodiphosphodolichol -> GDP + H+ + (alpha-D-Mannosyl)4-beta-D-mannosyl-diacetylchitobiosyldiphosphodolichol | cytosol | 2.4.1.131 | Alg11 | -
M4mpdol flippase | (alpha-D-Mannosyl)4-beta-D-mannosyl-diacetylchitobiosyldiphosphodolichol [cytosol] -> (alpha-D-Mannosyl)4-beta-D-mannosyl-diacetylchitobiosyldiphosphodolichol [endoplasmic reticulum] | several | - | - | -
Dolichyl-phosphate-mannose-glycolipid alpha-mannosyltransferase (CHO) | Dolichyl phosphate D mannose C21H38O9P + (alpha-D-Mannosyl)4-beta-D-mannosyl-diacetylchitobiosyldiphosphodolichol -> Dolichol phosphate C15H27O4P + H+ + (alpha-D-Mannosyl)5-beta-D-mannosyl-diacetylchitobiosyldiphosphodolichol | endoplasmic reticulum | - | Alg3 | -
Dolichol phosphate flippase (CHO) | Dolichol phosphate C15H27O4P [endoplasmic reticulum] -> Dolichol phosphate C15H27O4P [cytosol] | several | - | - | -
Dolichyl-phosphate beta-D-mannosyltransferase | Dolichol phosphate C15H27O4P + GDP-D-mannose -> Dolichyl phosphate D mannose C21H38O9P + GDP | cytosol | - | Dpm3 and Dpm2 and Dpm1 | -
Dolichol-phosphate mannose flippase (CHO) | Dolichyl phosphate D mannose C21H38O9P [cytosol] -> Dolichyl phosphate D mannose C21H38O9P [endoplasmic reticulum] | several | - | - | -
Dolichyl-phosphate-mannose-glycolipid alpha-mannosyltransferase (CHO) | Dolichyl phosphate D mannose C21H38O9P + (alpha-D-Mannosyl)6-beta-D-mannosyl-diacetylchitobiosyldiphosphodolichol -> Dolichol phosphate C15H27O4P + H+ + (alpha-D-Mannosyl)7-beta-D-mannosyl-diacetylchitobiosyldiphosphodolichol | endoplasmic reticulum | - | Alg12 | -
Dolichol-phosphate phosphohydrolase, human (CHO) | Dolichol phosphate C15H27O4P + H2O -> Dolichol C15H28O + Phosphate | endoplasmic reticulum | - | - | -
Dolichol diffusion, human (CHO) | Dolichol C15H28O [endoplasmic reticulum] <-> Dolichol C15H28O [cytosol] | several | - | - | -
Dolichyl-phosphate-mannose-glycolipid alpha-mannosyltransferase (CHO) | Dolichyl phosphate D mannose C21H38O9P + (alpha-D-Mannosyl)7-beta-D-mannosyl-diacetylchitobiosyldiphosphodolichol -> Dolichol phosphate C15H27O4P + H+ + (alpha-D-Mannosyl)8-beta-D-mannosyl-diacetylchitobiosyldiphosphodolichol | endoplasmic reticulum | - | - | -
Dolichyl-phosphate-glucose-glycolipid alpha-glucosyltransferase (CHO) | Dolichyl beta-D-glucosyl phosphate + (alpha-D-Mannosyl)8-beta-D-mannosyl-diacetylchitobiosyldiphosphodolichol -> Dolichol phosphate C15H27O4P + Alpha-D-Glucosyl-(alpha-D-mannosyl)8-beta-D-mannosyl-diacetylchitobiosyldiphosphodolichol + H+ | endoplasmic reticulum | - | Alg6 | -
Dolichyl-phosphate-glucose-glycolipid alpha-glucosyltransferase (CHO) | Dolichyl beta-D-glucosyl phosphate + Alpha-D-Glucosyl-(alpha-D-mannosyl)8-beta-D-mannosyl-diacetylchitobiosyldiphosphodolichol -> Dolichol phosphate C15H27O4P + (alpha-D-Glucosyl)2-(alpha-D-mannosyl)8-beta-D-mannosyl-diacetylchitobiosyldiphosphodolichol + H+ | endoplasmic reticulum | - | Alg8 | -
Dolichyl-phosphate-glucose-glycolipid alpha-glucosyltransferase (CHO) | Dolichyl beta-D-glucosyl phosphate + (alpha-D-Glucosyl)2-(alpha-D-mannosyl)8-beta-D-mannosyl-diacetylchitobiosyldiphosphodolichol -> Dolichol phosphate C15H27O4P + (alpha-D-Glucosyl)3-(alpha-D-mannosyl)8-beta-D-mannosyl-diacetylchitobiosyldiphosphodolichol + H+ | endoplasmic reticulum | - | LOC100753866 | -
Dolichyl-diphosphooligosaccharide:protein-L-asparagine oligopolysaccharidotransferase (CHO) | Asn X Ser FSLASH Thr l + (alpha-D-Glucosyl)3-(alpha-D-mannosyl)8-beta-D-mannosyl-diacetylchitobiosyldiphosphodolichol -> Dolichyl diphosphate + (alpha-D-Glucosyl)3-(alpha-D-mannosyl)8-beta-D-mannosyl-diacetylchitobiosyl-L-asparagine (protein) + H+ | endoplasmic reticulum | - | Rpn2 and Ddost and Dad1 and Rpn1 | -
Dolichyl-diphosphate phosphohydrolase, human (CHO) | Dolichyl diphosphate + H2O -> Dolichol phosphate C15H27O4P + H+ + Phosphate | endoplasmic reticulum | 3.6.1.43 | Dolpp1 | -
Mannosyl-oligosaccharide glucosidase, endoplasmic reticulum | (alpha-D-Glucosyl)3-(alpha-D-mannosyl)8-beta-D-mannosyl-diacetylchitobiosyl-L-asparagine (protein) + H2O -> (alpha-D-Glucosyl)2-(alpha-D-mannosyl)8-beta-D-mannosyl-diacetylchitobiosyl-L-asparagine (protein) + D-Glucose | endoplasmic reticulum | - | Mogs | -
Mannosyl-oligosaccharide glucosidase, endoplasmic reticulum | (alpha-D-Glucosyl)2-(alpha-D-mannosyl)8-beta-D-mannosyl-diacetylchitobiosyl-L-asparagine (protein) + H2O -> (alpha-D-Glucosyl)-(alpha-D-mannosyl)8-beta-D-mannosyl-diacetylchitobiosyl-L-asparagine (protein) + D-Glucose | endoplasmic reticulum | - | Ganab and Prkcsh | -
Mannosyl-oligosaccharide glucosidase, endoplasmic reticulum | (alpha-D-Glucosyl)-(alpha-D-mannosyl)8-beta-D-mannosyl-diacetylchitobiosyl-L-asparagine (protein) + H2O -> D-Glucose + (alpha-D-mannosyl)8-beta-D-mannosyl-diacetylchitobiosyl-L-asparagine (protein) | endoplasmic reticulum | - | Ganab and Prkcsh | -
Mannosyl-oligosaccharide 1,2-alpha-mannosidase, endoplasmic reticulum | H2O + (alpha-D-mannosyl)8-beta-D-mannosyl-diacetylchitobiosyl-L-asparagine (protein) -> (alpha-D-mannosyl)7-beta-D-mannosyl-diacetylchitobiosyl-L-asparagine, isoform B (protein) + D-Mannose | endoplasmic reticulum | - | LOC100756512 | -
M7masnB transport from endoplasmic reticulum to Golgi apparatus | (alpha-D-mannosyl)7-beta-D-mannosyl-diacetylchitobiosyl-L-asparagine, isoform B (protein) [endoplasmic reticulum] -> (alpha-D-mannosyl)7-beta-D-mannosyl-diacetylchitobiosyl-L-asparagine, isoform B (protein) [golgi apparatus] | several | - | - | -
Mannosyl-oligosaccharide 1,2-alpha-mannosidase, Golgi apparatus | H2O + (alpha-D-mannosyl)7-beta-D-mannosyl-diacetylchitobiosyl-L-asparagine, isoform B (protein) -> (alpha-D-mannosyl)6-beta-D-mannosyl-diacetylchitobiosyl-L-asparagine (protein) + D-Mannose | golgi apparatus | - | Man1a1 or Man1a2 or Man1c1 | -
Mannosyl-oligosaccharide 1,2-alpha-mannosidase, Golgi apparatus | H2O + (alpha-D-mannosyl)6-beta-D-mannosyl-diacetylchitobiosyl-L-asparagine (protein) -> (alpha-D-mannosyl)5-beta-D-mannosyl-diacetylchitobiosyl-L-asparagine (protein) + D-Mannose | golgi apparatus | - | Man1a1 or Man1a2 or Man1c1 | -
Mannosyl-oligosaccharide 1,2-alpha-mannosidase, Golgi apparatus | H2O + (alpha-D-mannosyl)5-beta-D-mannosyl-diacetylchitobiosyl-L-asparagine (protein) -> (alpha-D-mannosyl)4-beta-D-mannosyl-diacetylchitobiosyl-L-asparagine (protein) + D-Mannose | golgi apparatus | - | Man1a1 or Man1a2 or Man1c1 | -
Alpha-1,3-mannosyl-glycoprotein 2-beta-N-acetylglucosaminyltransferase | (alpha-D-mannosyl)4-beta-D-mannosyl-diacetylchitobiosyl-L-asparagine (protein) + UDP-N-acetyl-D-glucosamine -> H+ + (N-acetyl-D-glucosaminyl-(alpha-D-mannosyl)4-beta-D-mannosyl-diacetylchitobiosyl)-L-asparagine (protein) + UDP | golgi apparatus | - | Mgat1 | -
Mannosyl-oligosaccharide 1,3-1,6-alpha-mannosidase | 2 H2O + (N-acetyl-D-glucosaminyl-(alpha-D-mannosyl)4-beta-D-mannosyl-diacetylchitobiosyl)-L-asparagine (protein) -> 2 D-Mannose + (N-acetyl-D-glucosaminyl-(alpha-D-mannosyl)2-beta-D-mannosyl-diacetylchitobiosyl)-L-asparagine (protein) | golgi apparatus | - | Man2a1 or Man2a2 | -
Alpha-1,6-mannosyl-glycoprotein 2-beta-N-acetylglucosaminyltransferase | (N-acetyl-D-glucosaminyl-(alpha-D-mannosyl)2-beta-D-mannosyl-diacetylchitobiosyl)-L-asparagine (protein) + UDP-N-acetyl-D-glucosamine -> H+ + ((N-acetyl-D-glucosaminyl)2-(alpha-D-mannosyl)2-beta-D-mannosyl-diacetylchitobiosyl)-L-asparagine (protein) + UDP | golgi apparatus | - | Mgat2 | -
Alpha-1,3-mannosyl-glycoprotein 4-beta-N-acetylglucosaminyltransferase | ((N-acetyl-D-glucosaminyl)2-(alpha-D-mannosyl)2-beta-D-mannosyl-diacetylchitobiosyl)-L-asparagine (protein) + UDP-N-acetyl-D-glucosamine -> H+ + ((N-acetyl-D-glucosaminyl)3-(alpha-D-mannosyl)2-beta-D-mannosyl-diacetylchitobiosyl)-L-asparagine (protein) + UDP | golgi apparatus | - | Mgat4a or Mgat4b | -
F6T4g | GDP-L-fucose + ((N-acetyl-D-glucosaminyl)3-(alpha-D-mannosyl)2-beta-D-mannosyl-diacetylchitobiosyl)-L-asparagine (protein) -> Fn3m2masn + GDP + H+ | golgi apparatus | - | Fut8 | -
G14N2g | ((N-acetyl-D-glucosaminyl)3-(alpha-D-mannosyl)2-beta-D-mannosyl-diacetylchitobiosyl)-L-asparagine (protein) + 3 UDPgalactose -> 3 H+ + L3n3m2masn + 3 UDP | golgi apparatus | - | B4galt5 or B4galt1 or B4galt2 or B4galt3 or B4galt4 or B4galt6 | -
M13N14N3T1g | L3n3m2masn + UDP-N-acetyl-D-glucosamine -> H+ + Nl3n3m2masn + UDP | golgi apparatus | - | B3gnt3 or B3gnt4 or B3gnt6 or B3gnt7 or B3gnt2 | -
G14N7g | Nl3n3m2masn + UDPgalactose -> H+ + Lnl3n3m2masn + UDP | golgi apparatus | - | B4galt5 or B4galt1 or B4galt2 or B4galt3 or B4galt4 or B4galt6 | -
S23TN8g | 3 CMP-N-acetylneuraminate + Lnl3n3m2masn -> 3 CMP + 3 H+ + S3lnl3n3m2masn | golgi apparatus | - | LOC100754088 or St3gal2 or St3gal3 or St3gal4 | -
S23TN3g | 3 CMP-N-acetylneuraminate + L3n3m2masn -> 3 CMP + 3 H+ + S3l3n3m2masn | golgi apparatus | - | LOC100754088 or St3gal2 or St3gal3 or St3gal4 | -
Alpha-1,6-mannosyl-glycoprotein 6-beta-N-acetylglucosaminyltransferase | ((N-acetyl-D-glucosaminyl)3-(alpha-D-mannosyl)2-beta-D-mannosyl-diacetylchitobiosyl)-L-asparagine (protein) + UDP-N-acetyl-D-glucosamine -> H+ + ((N-acetyl-D-glucosaminyl)4-(alpha-D-mannosyl)2-beta-D-mannosyl-diacetylchitobiosyl)-L-asparagine (protein) + UDP | golgi apparatus | - | Mgat5 | -
G14N8g | ((N-acetyl-D-glucosaminyl)4-(alpha-D-mannosyl)2-beta-D-mannosyl-diacetylchitobiosyl)-L-asparagine (protein) + 4 UDPgalactose -> 4 H+ + L4n4m2masn + 4 UDP | golgi apparatus | - | B4galt5 or B4galt1 or B4galt2 or B4galt3 or B4galt4 or B4galt6 | -
M13N14N3T3g | L4n4m2masn + UDP-N-acetyl-D-glucosamine -> H+ + Nbl4n4m2masn + UDP | golgi apparatus | - | B3gnt3 or B3gnt4 or B3gnt6 or B3gnt7 or B3gnt2 | -
G14N15g | Nbl4n4m2masn + UDPgalactose -> H+ + Lnbl4n4m2masn + UDP | golgi apparatus | - | B4galt5 or B4galt1 or B4galt2 or B4galt3 or B4galt4 or B4galt6 | -
S23TN16g | 4 CMP-N-acetylneuraminate + Lnbl4n4m2masn -> 4 CMP + 4 H+ + S4lnbl4n4m2masn | golgi apparatus | - | LOC100754088 or St3gal2 or St3gal3 or St3gal4 | -
M1613N1614N3T1g | L4n4m2masn + 2 UDP-N-acetyl-D-glucosamine -> 2 H+ + N2bdl4n4m2masn + 2 UDP | golgi apparatus | - | B3gnt3 or B3gnt4 or B3gnt6 or B3gnt7 or B3gnt2 | -
G14N19g | N2bdl4n4m2masn + 2 UDPgalactose -> 2 H+ + L2n2bdl4n4m2masn + 2 UDP | golgi apparatus | - | B4galt5 or B4galt1 or B4galt2 or B4galt3 or B4galt4 or B4galt6 | -
S23TN20g | 4 CMP-N-acetylneuraminate + L2n2bdl4n4m2masn -> 4 CMP + 4 H+ + S4l2n2bdl4n4m2masn | golgi apparatus | - | LOC100754088 or St3gal2 or St3gal3 or St3gal4 | -
M1613N3xN3T1g | L4n4m2masn + 3 UDP-N-acetyl-D-glucosamine -> 3 H+ + N3l4n4m2masn + 3 UDP | golgi apparatus | - | B3gnt3 or B3gnt4 or B3gnt6 or B3gnt7 or B3gnt2 | -
G14N21g | N3l4n4m2masn + 3 UDPgalactose -> 3 H+ + L3n3l4n4m2masn + 3 UDP | golgi apparatus | - | B4galt5 or B4galt1 or B4galt2 or B4galt3 or B4galt4 or B4galt6 | -
S23TN22g | 4 CMP-N-acetylneuraminate + L3n3l4n4m2masn -> 4 CMP + 4 H+ + S4l3n3l4n4m2masn | golgi apparatus | - | LOC100754088 or St3gal2 or St3gal3 or St3gal4 | -
M16N1216N3T1g | L4n4m2masn + 2 UDP-N-acetyl-D-glucosamine -> 2 H+ + N2cdl4n4m2masn + 2 UDP | golgi apparatus | - | B3gnt3 or B3gnt4 or B3gnt6 or B3gnt7 or B3gnt2 | -
G14N17g | N2cdl4n4m2masn + 2 UDPgalactose -> 2 H+ + L2n2cdl4n4m2masn + 2 UDP | golgi apparatus | - | B4galt5 or B4galt1 or B4galt2 or B4galt3 or B4galt4 or B4galt6 | -
S23TN18g | 4 CMP-N-acetylneuraminate + L2n2cdl4n4m2masn -> 4 CMP + 4 H+ + S4l2n2cdl4n4m2masn | golgi apparatus | - | LOC100754088 or St3gal2 or St3gal3 or St3gal4 | -
M16N12N3T1g | L4n4m2masn + UDP-N-acetyl-D-glucosamine -> H+ + Ncl4n4m2masn + UDP | golgi apparatus | - | B3gnt3 or B3gnt4 or B3gnt6 or B3gnt7 or B3gnt2 | -
G14N13g | Ncl4n4m2masn + UDPgalactose -> H+ + Lncl4n4m2masn + UDP | golgi apparatus | - | B4galt5 or B4galt1 or B4galt2 or B4galt3 or B4galt4 or B4galt6 | -
S23TN14g | 4 CMP-N-acetylneuraminate + Lncl4n4m2masn -> 4 CMP + 4 H+ + S4lncl4n4m2masn | golgi apparatus | - | LOC100754088 or St3gal2 or St3gal3 or St3gal4 | -
M16N16N3T1g | L4n4m2masn + UDP-N-acetyl-D-glucosamine -> H+ + Ndl4n4m2masn + UDP | golgi apparatus | - | B3gnt3 or B3gnt4 or B3gnt6 or B3gnt7 or B3gnt2 | -
G14N11g | Ndl4n4m2masn + UDPgalactose -> H+ + Lndl4n4m2masn + UDP | golgi apparatus | - | B4galt5 or B4galt1 or B4galt2 or B4galt3 or B4galt4 or B4galt6 | -
S23TN12g | 4 CMP-N-acetylneuraminate + Lndl4n4m2masn -> 4 CMP + 4 H+ + S4lndl4n4m2masn | golgi apparatus | - | LOC100754088 or St3gal2 or St3gal3 or St3gal4 | -
S23TN9g | 4 CMP-N-acetylneuraminate + L4n4m2masn -> 4 CMP + 4 H+ + S4l4n4m2masn | golgi apparatus | - | LOC100754088 or St3gal2 or St3gal3 or St3gal4 | -
M16N6T2g | ((N-acetyl-D-glucosaminyl)2-(alpha-D-mannosyl)2-beta-D-mannosyl-diacetylchitobiosyl)-L-asparagine (protein) + UDP-N-acetyl-D-glucosamine -> H+ + N3rm2masn + UDP | golgi apparatus | - | Mgat5 | -
M13N4T2g | N3rm2masn + UDP-N-acetyl-D-glucosamine -> H+ + ((N-acetyl-D-glucosaminyl)4-(alpha-D-mannosyl)2-beta-D-mannosyl-diacetylchitobiosyl)-L-asparagine (protein) + UDP | golgi apparatus | - | Mgat4b or Mgat4a | -
G14N3g | N3rm2masn + 3 UDPgalactose -> 3 H+ + L3n3rm2masn + 3 UDP | golgi apparatus | - | B4galt5 or B4galt1 or B4galt2 or B4galt3 or B4galt4 or B4galt6 | -
S23TN4g | 3 CMP-N-acetylneuraminate + L3n3rm2masn -> 3 CMP + 3 H+ + S3l3n3rm2masn | golgi apparatus | - | LOC100754088 or St3gal2 or St3gal3 or St3gal4 | -
G14N1g | ((N-acetyl-D-glucosaminyl)2-(alpha-D-mannosyl)2-beta-D-mannosyl-diacetylchitobiosyl)-L-asparagine (protein) + 2 UDPgalactose -> 2 H+ + De-Fuc form of PA6 + 2 UDP | golgi apparatus | - | B4galt5 or B4galt1 or B4galt2 or B4galt3 or B4galt4 or B4galt6 | -
S23TN2g | 2 CMP-N-acetylneuraminate + De-Fuc form of PA6 -> 2 CMP + 2 H+ + De-Fuc form of PA6 | golgi apparatus | - | LOC100754088 or St3gal2 or St3gal3 or St3gal4 | -
Glycoprotein 6-alpha-L-fucosyltransferase | GDP-L-fucose + ((N-acetyl-D-glucosaminyl)2-(alpha-D-mannosyl)2-beta-D-mannosyl-diacetylchitobiosyl)-L-asparagine (protein) -> N4-{N-Acetyl-beta-D-glucosaminyl-(1,2)-alpha-D-mannosyl-(1,3)-[N-acetyl-beta-D-glucosaminyl-(1,2)-alpha-D-mannosyl-(1,6)]-beta-D-mannosyl-(1,4)-N-acetyl-beta-D-glucosaminyl-(1,4)-[alpha-L-fucosyl-(1,6)]-N-acetyl-beta-D-glucosaminyl}asparagine + GDP + H+ | golgi apparatus | - | Fut8 | -
Mannosyl-oligosaccharide 1,2-alpha-mannosidase, Golgi apparatus | H2O + (alpha-D-mannosyl)7-beta-D-mannosyl-diacetylchitobiosyl-L-asparagine, isoform B (protein) -> (alpha-D-mannosyl)6-beta-D-mannosyl-diacetylchitobiosyl-L-asparagine (protein) + D-Mannose | golgi apparatus | - | Man1a1 or Man1a2 or Man1c1 | -
Mannosyl-oligosaccharide 1,2-alpha-mannosidase, Golgi apparatus | H2O + (alpha-D-mannosyl)6-beta-D-mannosyl-diacetylchitobiosyl-L-asparagine (protein) -> (alpha-D-mannosyl)5-beta-D-mannosyl-diacetylchitobiosyl-L-asparagine (protein) + D-Mannose | golgi apparatus | - | Man1a1 or Man1c1 or Man1a2 | -
Mannosyl-oligosaccharide 1,2-alpha-mannosidase, Golgi apparatus | H2O + (alpha-D-mannosyl)6-beta-D-mannosyl-diacetylchitobiosyl-L-asparagine (protein) -> (alpha-D-mannosyl)5-beta-D-mannosyl-diacetylchitobiosyl-L-asparagine (protein) + D-Mannose | golgi apparatus | - | Man1a2 or Man1c1 or Man1a1 | -
Mannosyl-oligosaccharide 1,2-alpha-mannosidase, Golgi apparatus | H2O + (alpha-D-mannosyl)5-beta-D-mannosyl-diacetylchitobiosyl-L-asparagine (protein) -> (alpha-D-mannosyl)4-beta-D-mannosyl-diacetylchitobiosyl-L-asparagine (protein) + D-Mannose | golgi apparatus | - | Man1a2 or Man1c1 or Man1a1 | -
M8masn transport from ER to Golgi apparatus | (alpha-D-mannosyl)8-beta-D-mannosyl-diacetylchitobiosyl-L-asparagine (protein) [endoplasmic reticulum] -> (alpha-D-mannosyl)8-beta-D-mannosyl-diacetylchitobiosyl-L-asparagine (protein) [golgi apparatus] | several | - | - | -
Mannosyl-oligosaccharide 1,2-alpha-mannosidase, Golgi apparatus | H2O + (alpha-D-mannosyl)8-beta-D-mannosyl-diacetylchitobiosyl-L-asparagine (protein) -> (alpha-D-mannosyl)7-beta-D-mannosyl-diacetylchitobiosyl-L-asparagine, isoform A (protein) + D-Mannose | golgi apparatus | - | Man1a1 or Man1a2 or Man1c1 | -
Mannosyl-oligosaccharide 1,2-alpha-mannosidase, Golgi apparatus | H2O + (alpha-D-mannosyl)7-beta-D-mannosyl-diacetylchitobiosyl-L-asparagine, isoform A (protein) -> (alpha-D-mannosyl)6-beta-D-mannosyl-diacetylchitobiosyl-L-asparagine (protein) + D-Mannose | golgi apparatus | - | Man1a1 or Man1a2 or Man1c1 | -
Mannosyl-oligosaccharide 1,2-alpha-mannosidase, Golgi apparatus | H2O + (alpha-D-mannosyl)6-beta-D-mannosyl-diacetylchitobiosyl-L-asparagine (protein) -> (alpha-D-mannosyl)5-beta-D-mannosyl-diacetylchitobiosyl-L-asparagine (protein) + D-Mannose | golgi apparatus | - | Man1a1 or Man1a2 or Man1c1 | -
Mannosyl-oligosaccharide 1,2-alpha-mannosidase, Golgi apparatus | H2O + (alpha-D-mannosyl)5-beta-D-mannosyl-diacetylchitobiosyl-L-asparagine (protein) -> (alpha-D-mannosyl)4-beta-D-mannosyl-diacetylchitobiosyl-L-asparagine (protein) + D-Mannose | golgi apparatus | - | Man1a1 or Man1a2 or Man1c1 | -
Mannosyl-oligosaccharide 1,2-alpha-mannosidase, Golgi apparatus | H2O + (alpha-D-mannosyl)8-beta-D-mannosyl-diacetylchitobiosyl-L-asparagine (protein) -> (alpha-D-mannosyl)7-beta-D-mannosyl-diacetylchitobiosyl-L-asparagine, isoform C (protein) + D-Mannose | golgi apparatus | - | Man1a1 or Man1a2 or Man1c1 | -
Mannosyl-oligosaccharide 1,2-alpha-mannosidase, Golgi apparatus | H2O + (alpha-D-mannosyl)7-beta-D-mannosyl-diacetylchitobiosyl-L-asparagine, isoform C (protein) -> (alpha-D-mannosyl)6-beta-D-mannosyl-diacetylchitobiosyl-L-asparagine (protein) + D-Mannose | golgi apparatus | - | Man1a1 or Man1a2 or Man1c1 | -
Dolichyl-phosphate-mannose-glycolipid alpha-mannosyltransferase (CHO) | Dolichyl phosphate D mannose C21H38O9P + (alpha-D-Mannosyl)5-beta-D-mannosyl-diacetylchitobiosyldiphosphodolichol -> Dolichol phosphate C15H27O4P + H+ + (alpha-D-Mannosyl)6-beta-D-mannosyl-diacetylchitobiosyldiphosphodolichol | endoplasmic reticulum | - | - | -
UDPglucose:dolichyl-phosphate beta-D-glucosyltransferase (CHO) | Dolichol phosphate C15H27O4P + UDPglucose -> Dolichyl beta-D-glucosyl phosphate + UDP | cytosol | 2.4.1.117 | Alg5 | -
Dolichyl beta-D-glucosyl phosphate flippase (CHO) | Dolichyl beta-D-glucosyl phosphate [cytosol] -> Dolichyl beta-D-glucosyl phosphate [endoplasmic reticulum] | several | - | - | -
Dolichyl-beta-D-glucosyl-phosphate dolichylphosphohydrolase (CHO) | Dolichyl beta-D-glucosyl phosphate + H2O -> Dolichol phosphate C15H27O4P + D-Glucose + H+ | endoplasmic reticulum | - | - | -
UDP-GlcNAc:dolichol-phosphate GlcNAc phosphotransferase (CHO) | Dolichol phosphate C15H27O4P + UDP-N-acetyl-D-glucosamine -> N-Acetyl-D-glucosaminyldiphosphodolichol + UMP | cytosol | - | Dpagt1 | -
UDP-GlcNAc:N-acetyl-D-glucosaminyl diphosphodolichol N-acetyl-D-glucosaminyltransferase | N-Acetyl-D-glucosaminyldiphosphodolichol + UDP-N-acetyl-D-glucosamine -> N,N'-Diacetylchitobiosyldiphosphodolichol + H+ + UDP | cytosol | 2.4.1.141 | LOC100773644 and Alg13 | -